MIR16-1: innate immunity interactions
Curated in InnateDB. Organism: Homo sapiens.

- Complex of 3 interactors (physical association; MIR16-1 rna). coimmunoprecipitation, epithelial cell, osteosarcoma cell line, PMID 25644713
- Complex of 3 interactors (translational regulation; MIR16-1 rna, MIR16-2 rna, NCOR2 rna). dna directed dna polymerase assay, small cell lung cancer cell line, PMID 22292036
- MIR16-1 interacts with CHUK (transcriptional regulation; MIR16-1 rna, CHUK rna). enzymatic study, epithelial cell, cervical cancer cell line, PMID 20711193
- TLR8 interacts with MIR16-1 (physical association; MIR16-1 rna). anti bait coimmunoprecipitation, epithelial cell, embryonic kidney cell line, PMID 22753494